# Glutamate synthase [NADPH] small chain (gltD, b3213, UniProt P09832); also called Glutamate synthase subunit beta, GLTS beta chain, NADPH-GOGAT

Organism: Escherichia coli K-12 MG1655
EC: 1.4.1.13
General function: Involved in iron-sulfur cluster binding
Specific function: 2 L-glutamate + NADP(+) = L-glutamine + 2- oxoglutarate + NADPH

## Reactions
2 L-Glutamic acid + NADP + 2 L-Glutamate => L-Glutamine + NADPH + Hydrogen ion + Oxoglutaric acid
L-Glutamine + Oxoglutaric acid + NADPH + Hydrogen ion => 2 L-Glutamic acid + NADP + 2 L-Glutamate

## Metabolites
alpha-Ketoglutarate; Ammonia; Hydrogen ion; L-Glutamate; L-Glutamine; NAD; NADH; NADP; NADPH; Oxoglutaric acid; Water

## Gene Ontology
Function: adenyl nucleotide binding; binding; catalytic activity; FAD or FADH2 binding; iron-sulfur cluster binding; metal cluster binding; nucleoside binding; oxidoreductase activity; oxidoreductase activity, acting on the CH-NH2 group of donors; oxidoreductase activity, acting on the CH-NH2 group of donors, NAD or NADP as acceptor; purine nucleoside binding
Process: cellular amino acid and derivative metabolic process; cellular amino acid metabolic process; cellular metabolic process; glutamate biosynthetic process; glutamate metabolic process; glutamine family amino acid metabolic process; metabolic process; oxidation reduction

## References
PMID 9278503, PMID 2643092, PMID 16738553, PMID 9298646, PMID 3326786, PMID 9600841